Caption: Overview of the central carbon metabolism network in Escherichia coli. The main pathways of central carbon metabolism studied in this work are shown, including glycolysis, the tricarboxylic acid pathway (TCA), the glyoxylate shunt, and the pentose phosphate pathway (PPP). Black squares indicate major metabolic intermediates. Gray boxes highlight the twenty-two enzymes targeted in this work.
Paper: Mass Spectrometry-based Workflow for Accurate Quantification of Escherichia coli Enzymes: How Proteomics Can Play a Key Role in Metabolic Engineering. Mathieu Trauchessec, et al. Mol Cell Proteomics. 2014 Apr;13(4):954-968. PMC3977194, F1
Pathway figure: Overview of the central carbon metabolism network in Escherichia coli
